MNXR137251: D-3-hydroxyacyl-CoA dehydrogenase

Reaction: 3-keto-octanoyl-CoA + NADH = 3-hydroxyoctanoyl-CoA + NAD(+)
Not balanced or not checked.
Compounds:
- 3-keto-octanoyl-CoA (MNXM10050; seedM:cpd16790)
- NADH (MNXM10; chebi:57945), C21H27N7O14P2, charge -2, SMILES NC(=O)C1=CN([C@@H]2O[C@H](COP(=O)([O-])OP(=O)([O-])OC[C@H]3O[C@@H](N4C=NC5=C4N=CN=C5N)[C@H](O)[C@@H]3O)[C@@H](O)[C@H]2O)C=CC1
- 3-hydroxyoctanoyl-CoA (MNXM162800; chebi:86040), C29H46N7O18P3S, charge -4, SMILES CCCCCC(O)CC(=O)SCCNC(=O)CCNC(=O)[C@H](O)C(C)(C)COP(=O)([O-])OP(=O)([O-])OC[C@H]1O[C@@H](N2C=NC3=C2N=CN=C3N)[C@H](O)[C@@H]1OP(=O)([O-])[O-]
- NAD(+) (MNXM8; chebi:57540), C21H26N7O14P2, charge -1, SMILES NC(=O)C1=CC=C[N+]([C@@H]2O[C@H](COP(=O)([O-])OP(=O)([O-])OC[C@H]3O[C@@H](N4C=NC5=C4N=CN=C5N)[C@H](O)[C@@H]3O)[C@@H](O)[C@H]2O)=C1

The same reaction in each source database:
- ModelSEED rxn12970 (D-3-hydroxyacyl-CoA dehydrogenase; FOX2_6): NAD + 3-hydroxyoctanoyl-CoA = NADH + H+ + 3-keto-octanoyl-CoA
